Ortholog: oxysterol-binding protein-related protein 8
KEGG ortholog K22285
Symbol: OSBPL8, ORP8

## Functional classification
KEGG Orthology (KO) > Brite Hierarchies > Protein families: genetic information processing > Membrane trafficking
KEGG Orthology (KO) > Brite Hierarchies > Protein families: signaling and cellular processes > Transporters
Membrane trafficking > Endoplasmic reticulum (ER) - Golgi transport > Others > Oxysterol-binding proteins
Transporters > Other transporters > Electrochemical potential-driven transporters

## Genes in model organisms
Homo sapiens (human): OSBPL8
Mus musculus (house mouse): Osbpl8
Drosophila melanogaster (fruit fly): Orp8
Caenorhabditis elegans (nematode): obr-3
Saccharomyces cerevisiae (budding yeast): OSH7, OSH6
Arabidopsis thaliana (thale cress): ORP4B, ORP4A, ORP4C
Rattus norvegicus (rat): Osbpl8
Danio rerio (zebrafish): osbpl8
Schizosaccharomyces pombe (fission yeast): osh6
Oryza sativa japonica (Japanese rice): 4346042

## Cross-references
GO: 0001786 0005548 0008142 0070273
TC: 2.D.1.1

## References
Zhou T et al. OSBP-related protein 8 (ORP8) regulates plasma and liver tissue lipid levels and interacts with the nucleoporin Nup62. PLoS One 6:e21078 (2011) doi:10.1371/journal.pone.0021078
